3-chlorobenzoate degradation III (via gentisate)

Organisms with evidence: Aquipseudomonas alcaligenes
Source: MetaCyc

Reactions in order:
1. 3-chlorobenzoate + H2O => H+ + 3-hydroxybenzoate + chloride (RXN-10448)
   no enzyme is linked to this step in the database
2. 3-hydroxybenzoate + oxygen + NADH + H+ => gentisate + H2O + NAD+ (EC 1.14.13.24; 3-HYDROXYBENZOATE-6-MONOOXYGENASE-RXN)
   enzyme: 3-hydroxybenzoate 6-hydroxylase [Pseudomonas alcaligenes], encoded by xlnD (Q9F131); cofactors: FAD

Genes (1): xlnD

Identifier: PWY-6228
Pathway class: 3-Chlorobenzoate Degradation
Expected taxonomic range: Bacteria
